Organism: Homo sapiens

Subunits:
Bone morphogenetic protein 2 (BMP2, UniProt P12643). Induces cartilage and bone formation
Chordin-like protein 2 (CHRDL2, UniProt Q6WN34). May inhibit BMPs activity by blocking their interaction with their receptors. Has a negative regulator effect on the cartilage formation/regeneration from immature mesenchymal cells, by preventing or reducing the rate of matrix accumulation (By similarity). Implicated in tumor angiogenesis. May play a role during myoblast and osteoblast differentiation, and maturation.

Enzyme or complex: CHL2-BMP2 complex